MNXR143335: RE2306

Reaction: protirelin (MNXM1100571) + H2O (WATER) = L-histidyl-L-prolylamide (MNXM1100812) + 5-oxo-L-proline (MNXM722719)
Mass and charge balanced.
Compounds:
- protirelin (MNXM1100571; chebi:35940), C16H22N6O4, charge 0, SMILES NC(=O)[C@@H]1CCCN1C(=O)[C@H](CC1=CN=CN1)NC(=O)[C@@H]1CCC(=O)N1
- H2O (WATER; mnx:WATER), H2O, charge 0, SMILES [H]O[H]
- L-histidyl-L-prolylamide (MNXM1100812; metacycM:CPD-20641), C11H18N5O2, charge 1, SMILES NC(=O)C1CCCN1C(=O)[C@@H]([NH3+])CC1=CNC=N1
- 5-oxo-L-proline (MNXM722719; chebi:58402), C5H6NO3, charge -1, SMILES O=C1CC[C@@H](C(=O)[O-])N1
EC numbers: 3.4.19.6 (pyroglutamyl-peptidase II)

The same reaction in each source database:
- BiGG RE2306E (RE2306): 5-Oxoproline + Histidyl-prolinamide = H2O H2O + Thyrotropin releasing hormone
- MetaCyc RXN-19147: thyrotropin releasing hormone + H2O => 5-oxo-L-proline + L-histidyl-L-prolylamide
- ModelSEED rxn46453: H2O + TRF = 5-Oxoproline + L-histidyl-L-prolylamide
- VMH RE2306C: Water + Thyrotropin releasing hormone => 5-oxoprolinate + histidyl-prolinamide
